Reaction: 6-methyl-heptanoyl-ACP (MNXM1092003) + NADP(+) (MNXM5) = 6-methyl-trans-hept-2-enoyl-ACP (MNXM1092005) + NADPH (MNXM738702)
Not balanced or not checked.
Compounds:
- 6-methyl-heptanoyl-ACP (MNXM1092003; biggM:6mhACP)
- NADP(+) (MNXM5; chebi:58349), C21H25N7O17P3, charge -3, SMILES NC(=O)C1=CC=C[N+]([C@@H]2O[C@H](COP(=O)([O-])OP(=O)([O-])OC[C@H]3O[C@@H](N4C=NC5=C4N=CN=C5N)[C@H](OP(=O)([O-])[O-])[C@@H]3O)[C@@H](O)[C@H]2O)=C1
- 6-methyl-trans-hept-2-enoyl-ACP (MNXM1092005; biggM:6mth2eACP)
- NADPH (MNXM738702; chebi:57783), C21H26N7O17P3, charge -4, SMILES NC(=O)C1=CN([C@@H]2O[C@H](COP(=O)([O-])OP(=O)([O-])OC[C@H]3O[C@@H](N4C=NC5=C4N=CN=C5N)[C@H](OP(=O)([O-])[O-])[C@@H]3O)[C@@H](O)[C@H]2O)C=CC1

The same reaction in each source database:
- BiGG: Nicotinamide adenine dinucleotide phosphate + 6-methyl-heptanoyl-ACP = H+ + Nicotinamide adenine dinucleotide phosphate - reduced + 6-methyl-trans-hept-2-enoyl-ACP

Names: 6-methyl-trans-hept-2-enoyl-ACP NAD oxidoreductase A-specific

Source identifiers: BiGG 6MTHAO
MetaNetX MNXR154109
